Ortholog: developmentally-regulated GTP-binding protein 2
KEGG ortholog K27705
Symbol: DRG2, RBG2
EC: 3.6.5.-

Functional classification:
* KEGG Orthology (KO) > Brite Hierarchies > Protein families: genetic information processing > Translation factors
* KEGG Orthology (KO) > Brite Hierarchies > Protein families: genetic information processing > Chromosome and associated proteins
* Translation factors > Eukaryotic type > Elongation factors > Elongation associated factors
* Chromosome and associated proteins > Eukaryotic type > Centrosome formation proteins > Microtubules and associated factors > Microtubule-associated proteins

Genes in model organisms:
* Homo sapiens (human): DRG2
* Mus musculus (house mouse): Drg2
* Drosophila melanogaster (fruit fly): CG6195
* Caenorhabditis elegans (nematode): C02F5.3
* Saccharomyces cerevisiae (budding yeast): RBG2
* Arabidopsis thaliana (thale cress): DRG1, AT1G72660
* Rattus norvegicus (rat): Drg2
* Danio rerio (zebrafish): drg2
* Schizosaccharomyces pombe (fission yeast): gtp1
* Oryza sativa japonica (Japanese rice): 4338525

Cross-references:
* COG: COG1163

References:
* Markolovic S et al. The Jumonji-C oxygenase JMJD7 catalyzes (3S)-lysyl hydroxylation of TRAFAC GTPases. Nat Chem Biol 14:688-695 (2018) doi:10.1038/s41589-018-0071-y
* Wout PK et al. Saccharomyces cerevisiae Rbg1 protein and its binding partner Gir2 interact on Polyribosomes with Gcn1. Eukaryot Cell 8:1061-71 (2009) doi:10.1128/EC.00356-08
* Dang T et al. DRG2 Deficiency Causes Impaired Microtubule Dynamics in HeLa Cells. Mol Cells 41:1045-1051 (2018) doi:10.14348/molcells.2018.0129
